Pathway: IMP biosynthesis via de novo pathway
Organism: Leifsonia xyli subsp. xyli (strain CTCB07)

Class: Purine metabolism

Sub-pathway: 5-amino-1-(5-phospho-D-ribosyl)imidazole from N(2)-formyl-N(1)-(5-phospho-D-ribosyl)glycinamide
Step 1 of 2: Phosphoribosylformylglycinamidine synthase subunit PurL, gene purL (Lxx23140), UniProt Q6ACC3, EC 6.3.5.3
  N(2)-formyl-N(1)-(5-phospho-beta-D-ribosyl)glycinamide + L-glutamine + ATP + H2O = 2-formamido-N(1)-(5-O-phospho-beta-D-ribosyl)acetamidine + L-glutamate + ADP + phosphate + H(+) [RHEA:17129]
  Location: Cytoplasm
  Function: Part of the phosphoribosylformylglycinamidine synthase complex involved in the purines biosynthetic pathway. Catalyzes the ATP-dependent conversion of formylglycinamide ribonucleotide (FGAR) and glutamine to yield formylglycinamidine ribonucleotide (FGAM) and glutamate. The FGAM synthase complex is composed of three subunits. PurQ produces an ammonia molecule by converting glutamine to glutamate. PurL transfers the ammonia molecule to FGAR to form FGAM in an ATP-dependent manner. PurS interacts with PurQ and PurL and is thought to assist in the transfer of the ammonia molecule from PurQ to PurL.
  Evidence for the pathway: by sequence model
Step 1 of 2: Phosphoribosylformylglycinamidine synthase subunit PurQ, gene purQ (Lxx22970), UniProt Q6ACD4, EC 6.3.5.3, 3.5.1.2
  N(2)-formyl-N(1)-(5-phospho-beta-D-ribosyl)glycinamide + L-glutamine + ATP + H2O = 2-formamido-N(1)-(5-O-phospho-beta-D-ribosyl)acetamidine + L-glutamate + ADP + phosphate + H(+) [RHEA:17129]
  L-glutamine + H2O = L-glutamate + NH4(+) [RHEA:15889]
  Location: Cytoplasm
  Function: Part of the phosphoribosylformylglycinamidine synthase complex involved in the purines biosynthetic pathway. Catalyzes the ATP-dependent conversion of formylglycinamide ribonucleotide (FGAR) and glutamine to yield formylglycinamidine ribonucleotide (FGAM) and glutamate. The FGAM synthase complex is composed of three subunits. PurQ produces an ammonia molecule by converting glutamine to glutamate. PurL transfers the ammonia molecule to FGAR to form FGAM in an ATP-dependent manner. PurS interacts with PurQ and PurL and is thought to assist in the transfer of the ammonia molecule from PurQ to PurL.
  Evidence for the pathway: by sequence model

Sub-pathway: 5-amino-1-(5-phospho-D-ribosyl)imidazole-4-carboxamide from 5-amino-1-(5-phospho-D-ribosyl)imidazole-4-carboxylate
Step 1 of 2: Phosphoribosylaminoimidazole-succinocarboxamide synthase, gene purC (Lxx22800), UniProt Q6ACE5, EC 6.3.2.6
  5-amino-1-(5-phospho-D-ribosyl)imidazole-4-carboxylate + L-aspartate + ATP = (2S)-2-[5-amino-1-(5-phospho-beta-D-ribosyl)imidazole-4-carboxamido]succinate + ADP + phosphate + 2 H(+) [RHEA:22628]
  Evidence for the pathway: by sequence model

Sub-pathway: 5-formamido-1-(5-phospho-D-ribosyl)imidazole-4-carboxamide from 5-amino-1-(5-phospho-D-ribosyl)imidazole-4-carboxamide (10-formyl THF route)
Step 1 of 1: Bifunctional purine biosynthesis protein PurH, gene purH (Lxx19650), UniProt Q6AD62, EC 2.1.2.3, 3.5.4.10
  (6R)-10-formyltetrahydrofolate + 5-amino-1-(5-phospho-beta-D-ribosyl)imidazole-4-carboxamide = 5-formamido-1-(5-phospho-D-ribosyl)imidazole-4-carboxamide + (6S)-5,6,7,8-tetrahydrofolate [RHEA:22192]
  IMP + H2O = 5-formamido-1-(5-phospho-D-ribosyl)imidazole-4-carboxamide [RHEA:18445]
  Evidence for the pathway: by sequence model

Sub-pathway: IMP from 5-formamido-1-(5-phospho-D-ribosyl)imidazole-4-carboxamide
Step 1 of 1: Bifunctional purine biosynthesis protein PurH, gene purH (Lxx19650), UniProt Q6AD62, EC 2.1.2.3, 3.5.4.10
  (6R)-10-formyltetrahydrofolate + 5-amino-1-(5-phospho-beta-D-ribosyl)imidazole-4-carboxamide = 5-formamido-1-(5-phospho-D-ribosyl)imidazole-4-carboxamide + (6S)-5,6,7,8-tetrahydrofolate [RHEA:22192]
  IMP + H2O = 5-formamido-1-(5-phospho-D-ribosyl)imidazole-4-carboxamide [RHEA:18445]
  Evidence for the pathway: by sequence model

Sub-pathway: N(1)-(5-phospho-D-ribosyl)glycinamide from 5-phospho-alpha-D-ribose 1-diphosphate
Step 2 of 2: Phosphoribosylamine--glycine ligase, gene purD (Lxx22780), UniProt Q6ACE6, EC 6.3.4.13
  5-phospho-beta-D-ribosylamine + glycine + ATP = N(1)-(5-phospho-beta-D-ribosyl)glycinamide + ADP + phosphate + H(+) [RHEA:17453]
  Cofactors: Mg(2+), Mn(2+)
  Evidence for the pathway: by sequence model
